Curated chemical-gene interactions, Comparative Toxicogenomics Database
Organism: organism not stated

The compound results in decreased activity of protein:
- BACE1 (PMID 26297990)

Compound: rhamnazin (MeSH C000597862)
